MNXR192107: sphingomyelin ceramide-phosphohydrolase

Reaction: Sphingomyelin (MNXM1107929) + H2O (WATER) = an N-acylsphing-4-enine 1-phosphate (MNXM741442) + choline (MNXM90)
Not balanced or not checked.
Compounds:
- Sphingomyelin (MNXM1107929; keggC:C00550), C24H49N2O6P*, charge 1, SMILES [*]C(=O)N[C@@H](COP(=O)(O)OCC[N+](C)(C)C)[C@H](O)/C=C/CCCCCCCCCCCCC
- H2O (WATER; mnx:WATER), H2O, charge 0, SMILES [H]O[H]
- an N-acylsphing-4-enine 1-phosphate (MNXM741442; chebi:57674), C19H35NO6P*, charge -2, SMILES [*]C(=O)N[C@@H](COP(=O)([O-])[O-])[C@H](O)/C=C/CCCCCCCCCCCCC
- choline (MNXM90; chebi:15354), C5H14NO, charge 1, SMILES C[N+](C)(C)CCO
EC numbers: 3.1.4.41 (sphingomyelin phosphodiesterase D)

The same reaction in each source database:
- KEGG R02542 (sphingomyelin ceramide-phosphohydrolase): Sphingomyelin + H2O <=> Choline + Ceramide 1-phosphate
